12,13beta-epoxy-16beta-hydroxy-beta-amyrin (cpd33968) in ModelSEED biochemistry

formula C30H50O3, charge 0, mass 458.723; SMILES CC1(C)CC[C@@]2(C)[C@@H](C1)[C@@]13O[C@@H]1C[C@@H]1[C@@]4(C)CC[C@H](O)C(C)(C)[C@@H]4CC[C@@]1(C)[C@]3(C)C[C@@H]2O; InChIKey DZSJPWPITPKYOF-MCVNXRIQSA-N

MetaCyc CPD-16622

Formed in:
- O2 + Reduced flavin + 12,13beta-epoxy-beta-amyrin <=> H2O + H+ + Flavin + 12,13beta-epoxy-16beta-hydroxy-beta-amyrin (rxn47171)
- O2 + Reduced flavin + 16beta-hydroxy-beta-amyrin <=> H2O + H+ + Flavin + 12,13beta-epoxy-16beta-hydroxy-beta-amyrin (rxn47820)
Consumed in:
- 12,13beta-epoxy-16beta-hydroxy-beta-amyrin => monodeglucosyl des-acyl avenacin A (rxn40845)
- 12,13beta-epoxy-16beta-hydroxy-beta-amyrin => des-acyl avenacin A (rxn46558)